cyclohexene oxide
Rattus norvegicus, Comparative Toxicogenomics Database, MeSH C007193

Cyclohexene oxide results in decreased activity of protein:
- Ephx1 (PMID 1500033)

Interactions in context:
- [cyclohexene oxide results in decreased activity of EPHX1 protein] which results in increased susceptibility to 4-vinyl-1-cyclohexene dioxide (PMID 22061827)

Effects on cell and tissue processes:
- cyclohexene oxide promotes the reaction [phosphoramide mustard results in increased apoptotic chromosome condensation], in Ovarian Follicle, Oocytes (PMID 25070981)
